Pathway: glycerol degradation via glycerol kinase pathway
Organism: Klebsiella pneumoniae subsp. pneumoniae (strain ATCC 700721 / MGH 78578)

Class: Polyol metabolism

Sub-pathway: sn-glycerol 3-phosphate from glycerol
Step 1 of 1: Glycerol kinase, gene glpK (KPN78578_39720), UniProt A6TFR2, EC 2.7.1.30
  glycerol + ATP = sn-glycerol 3-phosphate + ADP + H(+) [RHEA:21644]
  Regulation: Activity of this regulatory enzyme is affected by several metabolites. Allosterically and non-competitively inhibited by fructose 1,6-bisphosphate (FBP) and unphosphorylated phosphocarrier protein EIIA-Glc (III-Glc), an integral component of the bacterial phosphotransferase (PTS) system.
  Evidence for the pathway: by sequence model

Sub-pathway: glycerone phosphate from sn-glycerol 3-phosphate (anaerobic route)
Step 1 of 1: Anaerobic glycerol-3-phosphate dehydrogenase subunit B, gene glpB (KPN78578_26040), UniProt A6TBU4, EC 1.1.5.3
  a quinone + sn-glycerol 3-phosphate = dihydroxyacetone phosphate + a quinol [RHEA:18977]
  Cofactors: FMN
  Function: Conversion of glycerol 3-phosphate to dihydroxyacetone. Uses fumarate or nitrate as electron acceptor.
  Evidence for the pathway: by sequence model
